Kinetic measurements of one enzymatic reaction
Plasmodium vivax: glycine hydroxymethyltransferase (EC 2.1.2.1), A5K8L9. Source: Serine hydroxymethyltransferase from Plasmodium vivax is different in substrate specificity from its homologues (PMID 19549189).
  - forward direction; concentration(PvSHMT) 3.5e-05 M, concentration(D-Serine) 0.001 to 0.02 M, Kd(D-Serine) 0.017 ± 0.0047 M

Reaction: D-Serine + PvSHMT <-> Enzyme-ligand complex (SABIO-RK)